Reaction: Diacylglycerol(plasmodium,C18:2,C18:0) [side 1] = Diacylglycerol(plasmodium,C18:2,C18:0) [side 2]
Mass and charge balanced. Transport between compartments.

The same reaction in each source database:
- BiGG: Diacylglycerol(plasmodium,C18:2,C18:0) [Golgi] = Diacylglycerol(plasmodium,C18:2,C18:0) [cytosol]

Names: Dagpf182180tg

Source identifiers: BiGG dag_pf_18_2_18_0tg
MetaNetX MNXR163317
